MAP9: innate immunity interactions
Curated in InnateDB. Organism: Homo sapiens.

- APP physically associates with ASAP (physical association). protein array, PMID 21832049
- APP physically associates with MAP9 (ASAP) (physical association). protein array, PMID 21832049